Curated chemical-gene interactions, Comparative Toxicogenomics Database (part 3 of 3)
Organism: Mus musculus

- [the compound affects dopamine metabolic process] which results in decreased abundance of Dopamine, in Substantia Nigra (PMID 29566083)
- [the compound affects dopamine metabolic process] which results in decreased abundance of Homovanillic Acid, in Substantia Nigra (PMID 29566083)
- the compound results in decreased dopamine uptake, in Embryo, Mammalian, Mesencephalon, Cells, Cultured (PMID 24991814)
- salvianolic acid B inhibits the reaction [the compound results in decreased dopamine uptake], in Embryo, Mammalian, Mesencephalon, Cells, Cultured (PMID 24991814)
- the compound affects glutathione metabolic process, in Dopaminergic Neurons, Cell Line (PMID 36435477)
- [the compound affects glutathione metabolic process] which results in decreased abundance of Glutathione, in Dopaminergic Neurons, Cell Line (PMID 36435477)
- 3-Hydroxybutyric Acid affects the reaction [ZFP36 protein affects the reaction [[the compound affects glutathione metabolic process] which results in decreased abundance of Glutathione]], in Dopaminergic Neurons, Cell Line (PMID 36435477)
- 3-Hydroxybutyric Acid inhibits the reaction [[the compound affects glutathione metabolic process] which results in decreased abundance of Glutathione], in Dopaminergic Neurons, Cell Line (PMID 36435477)
- ACSL4 protein affects the reaction [[the compound affects glutathione metabolic process] which results in decreased abundance of Glutathione], in Dopaminergic Neurons, Cell Line (PMID 36435477)
- ferrostatin-1 inhibits the reaction [[the compound affects glutathione metabolic process] which results in decreased abundance of Glutathione], in Dopaminergic Neurons, Cell Line (PMID 36435477)
- ZFP36 protein affects the reaction [[the compound affects glutathione metabolic process] which results in decreased abundance of Glutathione], in Dopaminergic Neurons, Cell Line (PMID 36435477)
- ZFP36 protein affects the reaction [ACSL4 protein affects the reaction [[the compound affects glutathione metabolic process] which results in decreased abundance of Glutathione]], in Dopaminergic Neurons, Cell Line (PMID 36435477)
- ZFP36 protein inhibits the reaction [[the compound affects glutathione metabolic process] which results in decreased abundance of Glutathione], in Dopaminergic Neurons, Cell Line (PMID 36435477)
- the compound affects iron import into cell, in Dopaminergic Neurons, Cell Line (PMID 36435477)
- [the compound affects iron import into cell] which results in increased import of Iron, in Dopaminergic Neurons, Cell Line (PMID 36435477)
- 3-Hydroxybutyric Acid affects the reaction [ZFP36 protein affects the reaction [[the compound affects iron import into cell] which results in increased import of Iron]], in Dopaminergic Neurons, Cell Line (PMID 36435477)
- 3-Hydroxybutyric Acid inhibits the reaction [[the compound affects iron import into cell] which results in increased import of Iron], in Dopaminergic Neurons, Cell Line (PMID 36435477)
- ACSL4 protein affects the reaction [[the compound affects iron import into cell] which results in increased import of Iron], in Dopaminergic Neurons, Cell Line (PMID 36435477)
- ferrostatin-1 inhibits the reaction [[the compound affects iron import into cell] which results in increased import of Iron], in Dopaminergic Neurons, Cell Line (PMID 36435477)
- ZFP36 protein affects the reaction [[the compound affects iron import into cell] which results in increased import of Iron], in Dopaminergic Neurons, Cell Line (PMID 36435477)
- ZFP36 protein affects the reaction [ACSL4 protein affects the reaction [[the compound affects iron import into cell] which results in increased import of Iron]], in Dopaminergic Neurons, Cell Line (PMID 36435477)
- ZFP36 protein inhibits the reaction [[the compound affects iron import into cell] which results in increased import of Iron], in Dopaminergic Neurons, Cell Line (PMID 36435477)
- the compound results in increased lactate dehydrogenase activity, in Mesencephalon, Dopaminergic Neurons, Cell Line (PMID 34967706)
- MIAT affects the reaction [the compound results in increased lactate dehydrogenase activity], in Mesencephalon, Dopaminergic Neurons, Cell Line (PMID 34967706)
- the compound results in increased lactic acid secretion, in Neuroglia (PMID 32606391)
- [IL4 protein co-treated with the compound] results in increased lactic acid secretion, in Neuroglia (PMID 32606391)
- the compound affects lipid catabolic process, in Mesencephalon (PMID 32763437)
- [the compound affects lipid catabolic process] which results in increased abundance of Malondialdehyde, in Mesencephalon (PMID 32763437)
- NFE2L2 protein affects the reaction [puerarin inhibits the reaction [[the compound affects lipid catabolic process] which results in increased abundance of Malondialdehyde]], in Mesencephalon (PMID 32763437)
- puerarin inhibits the reaction [[the compound affects lipid catabolic process] which results in increased abundance of Malondialdehyde], in Mesencephalon (PMID 32763437)
- the compound results in increased lipid oxidation, in Dopaminergic Neurons, Cells, Cultured (PMID 31342299)
- the compound results in increased lipid oxidation, in Dopaminergic Neurons, Cell Line (PMID 36435477)
- the compound results in increased lipid oxidation, in Neurons, Cell Line, Transformed (PMID 37822284)
- [the compound results in increased lipid oxidation] which results in increased abundance of Malondialdehyde, in Dopaminergic Neurons, Cell Line (PMID 36435477)
- [the compound results in increased lipid oxidation] which results in increased abundance of Malondialdehyde, in Neurons, Cell Line, Transformed (PMID 37822284)
- [the compound results in increased lipid oxidation] which results in increased abundance of Thiobarbituric Acid Reactive Substances, in Dopaminergic Neurons, Cells, Cultured (PMID 31342299)
- 3-Hydroxybutyric Acid affects the reaction [ZFP36 protein affects the reaction [[the compound results in increased lipid oxidation] which results in increased abundance of Malondialdehyde]], in Dopaminergic Neurons, Cell Line (PMID 36435477)
- 3-Hydroxybutyric Acid inhibits the reaction [[the compound results in increased lipid oxidation] which results in increased abundance of Malondialdehyde], in Dopaminergic Neurons, Cell Line (PMID 36435477)
- ACSL4 protein affects the reaction [[the compound results in increased lipid oxidation] which results in increased abundance of Malondialdehyde], in Dopaminergic Neurons, Cell Line (PMID 36435477)
- AKT activator SC79 inhibits the reaction [the compound results in increased lipid oxidation], in Dopaminergic Neurons, Cells, Cultured (PMID 31342299)
- AKT activator SC79 inhibits the reaction [[the compound results in increased lipid oxidation] which results in increased abundance of Thiobarbituric Acid Reactive Substances], in Dopaminergic Neurons, Cells, Cultured (PMID 31342299)
- DLGAP4 mRNA alternative form inhibits the reaction [[the compound results in increased lipid oxidation] which results in increased abundance of Malondialdehyde], in Neurons, Cell Line, Transformed (PMID 37822284)
- ferrostatin-1 inhibits the reaction [[the compound results in increased lipid oxidation] which results in increased abundance of Malondialdehyde], in Dopaminergic Neurons, Cell Line (PMID 36435477)
- ZFP36 protein affects the reaction [[the compound results in increased lipid oxidation] which results in increased abundance of Malondialdehyde], in Dopaminergic Neurons, Cell Line (PMID 36435477)
- ZFP36 protein affects the reaction [ACSL4 protein affects the reaction [[the compound results in increased lipid oxidation] which results in increased abundance of Malondialdehyde]], in Dopaminergic Neurons, Cell Line (PMID 36435477)
- ZFP36 protein inhibits the reaction [[the compound results in increased lipid oxidation] which results in increased abundance of Malondialdehyde], in Dopaminergic Neurons, Cell Line (PMID 36435477)
- [the compound co-treated with SNCA protein] results in increased microglial cell activation, in Microglia, Cell Line, Transformed (PMID 38016618)
- baicalin inhibits the reaction [[the compound co-treated with SNCA protein] results in increased microglial cell activation], in Microglia, Cell Line, Transformed (PMID 38016618)
- the compound results in increased microglial cell proliferation, in Microglia, Cell Line, Transformed (PMID 31299241)
- the compound results in increased mitochondrial depolarization, in Dopaminergic Neurons, Cells, Cultured (PMID 31342299)
- AKT activator SC79 inhibits the reaction [the compound results in increased mitochondrial depolarization], in Dopaminergic Neurons, Cells, Cultured (PMID 31342299)
- the compound affects motor behavior (PMID 32763437)
- NFE2L2 protein affects the reaction [puerarin inhibits the reaction [the compound affects motor behavior]] (PMID 32763437)
- puerarin inhibits the reaction [the compound affects motor behavior] (PMID 32763437)
- the compound results in decreased NADH dehydrogenase (ubiquinone) activity, in Substantia Nigra, Dopaminergic Neurons, Cell Line, Transformed (PMID 22891246)
- bis(3)-cognitin inhibits the reaction [the compound results in decreased NADH dehydrogenase (ubiquinone) activity], in Substantia Nigra, Dopaminergic Neurons, Cell Line, Transformed (PMID 22891246)
- the compound results in increased negative regulation of ATP biosynthetic process, in Microglia, Cells, Cultured (PMID 30686998)
- [[lipopolysaccharide, E. coli O26-B6 co-treated with IFNG protein] results in increased susceptibility to the compound] which results in increased negative regulation of ATP biosynthetic process, in Microglia, Cells, Cultured (PMID 30686998)
- the compound promotes the reaction [[lipopolysaccharide, E. coli O26-B6 co-treated with IFNG protein] results in increased negative regulation of cell population proliferation], in Neuroglia, Cells, Cultured (PMID 30686998)
- the compound results in increased negative regulation of cell population proliferation, in Substantia Nigra, Neurons, Cells, Cultured (PMID 30513525)
- the compound results in increased negative regulation of cell population proliferation, in Dopaminergic Neurons, Cells, Cultured (PMID 31342299)
- the compound results in increased negative regulation of cell population proliferation, in Neuroglia, Cells, Cultured (PMID 30686998)
- 2-(4-morpholinyl)-8-phenyl-4H-1-benzopyran-4-one inhibits the reaction [AKT activator SC79 inhibits the reaction [the compound results in increased negative regulation of cell population proliferation]], in Dopaminergic Neurons, Cells, Cultured (PMID 31342299)
- 2-(4-morpholinyl)-8-phenyl-4H-1-benzopyran-4-one promotes the reaction [the compound results in increased negative regulation of cell population proliferation], in Dopaminergic Neurons, Cells, Cultured (PMID 31342299)
- AKT activator SC79 inhibits the reaction [the compound results in increased negative regulation of cell population proliferation], in Dopaminergic Neurons, Cells, Cultured (PMID 31342299)
- CIB1 gene mutant form promotes the reaction [the compound results in increased negative regulation of cell population proliferation], in Mesencephalon, Dopaminergic Neurons (PMID 28939911)
- [lipopolysaccharide, E. coli O26-B6 co-treated with IFNG protein] promotes the reaction [the compound results in increased negative regulation of cell population proliferation], in Neuroglia, Cells, Cultured (PMID 30686998)
- MK 2206 inhibits the reaction [AKT activator SC79 inhibits the reaction [the compound results in increased negative regulation of cell population proliferation]], in Dopaminergic Neurons, Cells, Cultured (PMID 31342299)
- MK 2206 promotes the reaction [the compound results in increased negative regulation of cell population proliferation], in Dopaminergic Neurons, Cells, Cultured (PMID 31342299)
- Simvastatin inhibits the reaction [the compound results in increased negative regulation of cell population proliferation], in Substantia Nigra, Neurons, Cells, Cultured (PMID 30513525)
- Vitamin E inhibits the reaction [the compound results in increased negative regulation of cell population proliferation], in Substantia Nigra, Neurons, Cells, Cultured (PMID 30513525)
- [[lipopolysaccharide, E. coli O26-B6 co-treated with IFNG protein] results in increased susceptibility to the compound] which results in increased negative regulation of microglial cell activation, in Microglia, Cells, Cultured (PMID 30686998)
- the compound results in increased negative regulation of mitochondrial membrane potential, in Brain, Neural Stem Cells, Cell Line, Tumor (PMID 33994527)
- salvianolic acid B inhibits the reaction [the compound results in increased negative regulation of mitochondrial membrane potential], in Brain, Neural Stem Cells, Cell Line, Tumor (PMID 33994527)
- the compound results in increased negative regulation of nitric oxide biosynthetic process, in Neuroglia, Cells, Cultured (PMID 30686998)
- the compound results in increased negative regulation of phagocytosis, in Microglia, Cells, Cultured (PMID 30686998)
- [lipopolysaccharide, E. coli O26-B6 co-treated with IFNG protein] promotes the reaction [the compound results in increased negative regulation of phagocytosis], in Microglia, Cells, Cultured (PMID 30686998)
- the compound results in increased neuron death, in Substantia Nigra, Dopaminergic Neurons (PMID 27026709)
- the compound results in increased neuron death, in Dopaminergic Neurons, Cell Line, Tumor (PMID 16860906)
- the compound results in increased neuron death, in Cerebellum, Neurons, Cells, Cultured (PMID 27722792)
- the compound results in increased neuron death, in Pars Compacta, Neurons (PMID 22192054)
- ARNT protein inhibits the reaction [the compound results in increased neuron death], in Dopaminergic Neurons, Cell Line, Tumor (PMID 16860906)
- harpagoside inhibits the reaction [the compound results in increased neuron death], in Pars Compacta, Neurons (PMID 22192054)
- PPT1 protein affects the reaction [the compound results in increased neuron death], in Cerebellum, Neurons, Cells, Cultured (PMID 27722792)
- the compound results in decreased phagocytosis, in Microglia (PMID 32606391)
- [IL4 protein co-treated with the compound] results in decreased phagocytosis, in Microglia (PMID 32606391)
- the compound results in increased positive regulation of apoptotic process, in Dopaminergic Neurons, Cells, Cultured (PMID 31342299)
- the compound results in increased positive regulation of apoptotic process, in Brain, Neural Stem Cells, Cell Line, Tumor (PMID 33994527)
- AKT activator SC79 inhibits the reaction [the compound results in increased positive regulation of apoptotic process], in Dopaminergic Neurons, Cells, Cultured (PMID 31342299)
- salvianolic acid B inhibits the reaction [the compound results in increased positive regulation of apoptotic process], in Brain, Neural Stem Cells, Cell Line, Tumor (PMID 33994527)
- the compound inhibits the reaction [[lipopolysaccharide, E. coli O26-B6 co-treated with IFNG protein] results in increased positive regulation of ATP biosynthetic process], in Neuroglia, Cells, Cultured (PMID 30686998)
- the compound results in decreased positive regulation of axon extension, in Dopaminergic Neurons, Cell Line (PMID 25680463)
- the compound results in decreased positive regulation of catecholamine secretion, in Dopaminergic Neurons, Hybrid Cells (PMID 26056851)
- [the compound results in decreased positive regulation of catecholamine secretion] which results in decreased secretion of 3,4-Dihydroxyphenylacetic Acid, in Dopaminergic Neurons, Hybrid Cells (PMID 26056851)
- [the compound results in decreased positive regulation of catecholamine secretion] which results in decreased secretion of Dopamine, in Dopaminergic Neurons, Hybrid Cells (PMID 26056851)
- [the compound results in decreased positive regulation of catecholamine secretion] which results in decreased secretion of Homovanillic Acid, in Dopaminergic Neurons, Hybrid Cells (PMID 26056851)
- the compound affects positive regulation of cell death, in Mesencephalon, Cells, Cultured (PMID 23500530)
- the compound results in decreased positive regulation of cell death, in Dopaminergic Neurons, Cell Line (PMID 25680463)
- the compound results in increased positive regulation of cell death, in Microglia, Cell Line, Transformed (PMID 26114860)
- the compound results in increased positive regulation of cell death, in Neurons, Cell Line (PMID 30165626)
- the compound results in increased positive regulation of cell death, in Neuroglia, Cells, Cultured (PMID 30686998)
- BBC3 protein affects the reaction [the compound affects positive regulation of cell death], in Mesencephalon, Cells, Cultured (PMID 23500530)
- Chir 99021 inhibits the reaction [the compound results in increased positive regulation of cell death], in Neurons, Cell Line (PMID 30165626)
- Imatinib Mesylate inhibits the reaction [the compound results in increased positive regulation of cell death], in Neurons, Cell Line (PMID 30165626)
- [lipopolysaccharide, E. coli O26-B6 co-treated with IFNG protein] promotes the reaction [the compound results in increased positive regulation of cell death], in Neuroglia, Cells, Cultured (PMID 30686998)
- TRP53 protein affects the reaction [the compound affects positive regulation of cell death], in Mesencephalon, Cells, Cultured (PMID 23500530)
- ULK1 protein promotes the reaction [the compound results in decreased positive regulation of cell death], in Dopaminergic Neurons, Cell Line (PMID 25680463)
- the compound results in increased positive regulation of cellular extravasation, in Substantia Nigra, Leukocytes (PMID 29566083)
- the compound results in increased positive regulation of cytolysis, in Dopaminergic Neurons, Cells, Cultured (PMID 31342299)
- AKT activator SC79 inhibits the reaction [the compound results in increased positive regulation of cytolysis], in Dopaminergic Neurons, Cells, Cultured (PMID 31342299)
- the compound inhibits the reaction [[lipopolysaccharide, E. coli O26-B6 co-treated with IFNG protein] results in increased positive regulation of inflammatory response], in Neuroglia, Cells, Cultured (PMID 30686998)
- the compound results in increased positive regulation of lipid catabolic process, in Brain, Neural Stem Cells, Cell Line, Tumor (PMID 33994527)
- salvianolic acid B inhibits the reaction [the compound results in increased positive regulation of lipid catabolic process], in Brain, Neural Stem Cells, Cell Line, Tumor (PMID 33994527)
- the compound results in increased positive regulation of microglial cell activation, in Brain, Microglia, Cells, Cultured (PMID 26254549)
- the compound results in increased positive regulation of microglial cell activation, in Microglia, Cell Line, Transformed (PMID 26114860, 31299241)
- 2-(4-morpholinyl)-8-phenyl-4H-1-benzopyran-4-one inhibits the reaction [TGFB1 protein inhibits the reaction [the compound results in increased positive regulation of microglial cell activation]], in Brain, Microglia, Cells, Cultured (PMID 26254549)
- SB 203580 inhibits the reaction [TGFB1 protein inhibits the reaction [the compound results in increased positive regulation of microglial cell activation]], in Brain, Microglia, Cells, Cultured (PMID 26254549)
- TGFB1 protein inhibits the reaction [the compound results in increased positive regulation of microglial cell activation], in Brain, Microglia, Cells, Cultured (PMID 26254549)
- the compound results in increased positive regulation of microglial cell migration, in Microglia, Cell Line, Transformed (PMID 31299241)
- the compound results in increased positive regulation of necrotic cell death, in Mesencephalon, Dopaminergic Neurons, Cell Line (PMID 10397638)
- the compound results in increased positive regulation of neuron apoptotic process, in Cerebral Peduncle, Dopaminergic Neurons, Cells, Cultured (PMID 28268219)
- [CD47 protein binds to SIRPA protein] inhibits the reaction [the compound results in increased positive regulation of neuron apoptotic process], in Dopaminergic Neurons, T-Lymphocytes, Regulatory, Cells, Cultured (PMID 28268219)
- NSC 23766 inhibits the reaction [[CD47 protein binds to SIRPA protein] inhibits the reaction [the compound results in increased positive regulation of neuron apoptotic process]], in Dopaminergic Neurons, T-Lymphocytes, Regulatory, Cells, Cultured (PMID 28268219)
- the compound results in increased positive regulation of neuron death, in Substantia Nigra, Dopaminergic Neurons (PMID 29566083)
- the compound results in increased positive regulation of neuron death, in Mesencephalon, Dopaminergic Neurons, Cells, Cultured (PMID 26254549)
- the compound results in increased positive regulation of neuron death, in Mesencephalon, Dopaminergic Neurons (PMID 32016794)
- the compound results in increased positive regulation of neuron death, in Cerebral Cortex, Neurons, Cells, Cultured (PMID 30734931)
- the compound results in increased positive regulation of neuron death, in Cerebral Cortex, Neurons, Astrocytes, Cells, Cultured (PMID 17098435)
- 2-(4-morpholinyl)-8-phenyl-4H-1-benzopyran-4-one inhibits the reaction [TGFB1 protein inhibits the reaction [the compound results in increased positive regulation of neuron death]], in Mesencephalon, Dopaminergic Neurons, Cells, Cultured (PMID 26254549)
- AQP9 gene mutant form inhibits the reaction [the compound results in increased positive regulation of neuron death], in Substantia Nigra, Dopaminergic Neurons (PMID 29566083)
- beta-N-methylamino-L-alanine promotes the reaction [the compound results in increased positive regulation of neuron death], in Cerebral Cortex, Neurons, Astrocytes, Cells, Cultured (PMID 17098435)
- FKBP5 protein promotes the reaction [the compound results in increased positive regulation of neuron death], in Cerebral Cortex, Neurons, Cells, Cultured (PMID 30734931)
- Phloretin inhibits the reaction [the compound results in increased positive regulation of neuron death], in Substantia Nigra, Dopaminergic Neurons (PMID 29566083)
- PHLPP protein promotes the reaction [the compound results in increased positive regulation of neuron death], in Cerebral Cortex, Neurons, Cells, Cultured (PMID 30734931)
- [PINK1 gene mutant form results in increased activity of FKBP5 protein] promotes the reaction [the compound results in increased positive regulation of neuron death], in Cerebral Cortex, Neurons, Cells, Cultured (PMID 30734931)
- SB 203580 inhibits the reaction [TGFB1 protein inhibits the reaction [the compound results in increased positive regulation of neuron death]], in Mesencephalon, Dopaminergic Neurons, Cells, Cultured (PMID 26254549)
- TGFB1 protein inhibits the reaction [the compound results in increased positive regulation of neuron death], in Mesencephalon, Dopaminergic Neurons, Cells, Cultured (PMID 26254549)
- TGFBR1 protein promotes the reaction [TGFB1 protein inhibits the reaction [the compound results in increased positive regulation of neuron death]], in Mesencephalon, Dopaminergic Neurons, Cells, Cultured (PMID 26254549)
- the compound affects positive regulation of nitric oxide biosynthetic process, in Microglia, Cell Line (PMID 23593274)
- the compound inhibits the reaction [[lipopolysaccharide, E. coli O26-B6 co-treated with IFNG protein] results in increased positive regulation of nitric oxide biosynthetic process], in Neuroglia, Cells, Cultured (PMID 30686998)
- Resveratrol inhibits the reaction [the compound affects positive regulation of nitric oxide biosynthetic process], in Microglia, Cell Line (PMID 23593274)
- the compound results in increased positive regulation of peptidyl-serine phosphorylation, in Cerebral Cortex, Neurons, Cells, Cultured (PMID 30734931)
- FKBP5 protein inhibits the reaction [PINK1 gene mutant form inhibits the reaction [the compound results in increased positive regulation of peptidyl-serine phosphorylation]], in Cerebral Cortex, Neurons, Cells, Cultured (PMID 30734931)
- PINK1 gene mutant form inhibits the reaction [the compound results in increased positive regulation of peptidyl-serine phosphorylation], in Cerebral Cortex, Neurons, Cells, Cultured (PMID 30734931)
- the compound results in increased positive regulation of phagocytosis, in Microglia, Cell Line, Transformed (PMID 31299241)
- the compound results in increased positive regulation of protein import into nucleus, in Microglia, Cell Line, Transformed (PMID 31299241)
- [the compound results in increased positive regulation of protein import into nucleus] which affects the localization of RELA protein, in Microglia, Cell Line, Transformed (PMID 31299241)
- the compound results in increased positive regulation of reactive oxygen species biosynthetic process, in Dopaminergic Neurons, Cells, Cultured (PMID 31342299)
- the compound results in increased positive regulation of reactive oxygen species biosynthetic process, in Brain, Neural Stem Cells, Cell Line, Tumor (PMID 33994527)
- AKT activator SC79 inhibits the reaction [the compound results in increased positive regulation of reactive oxygen species biosynthetic process], in Dopaminergic Neurons, Cells, Cultured (PMID 31342299)
- salvianolic acid B inhibits the reaction [the compound results in increased positive regulation of reactive oxygen species biosynthetic process], in Brain, Neural Stem Cells, Cell Line, Tumor (PMID 33994527)
- the compound results in increased positive regulation of release of cytochrome c from mitochondria, in Dopaminergic Neurons, Cell Line (PMID 26300475)
- [the compound co-treated with puerarin] affects protein import into nucleus, in Mesencephalon (PMID 32763437)
- [[the compound co-treated with puerarin] affects protein import into nucleus] which results in increased import of NFE2L2 protein, in Mesencephalon (PMID 32763437)
- the compound affects reactive oxygen species metabolic process, in Neurons, Cell Line, Transformed (PMID 37822284)
- [the compound affects reactive oxygen species metabolic process] which results in increased abundance of Reactive Oxygen Species, in Neurons, Cell Line, Transformed (PMID 37822284)
- DLGAP4 mRNA alternative form inhibits the reaction [[the compound affects reactive oxygen species metabolic process] which results in increased abundance of Reactive Oxygen Species], in Neurons, Cell Line, Transformed (PMID 37822284)
- the compound results in increased release of cytochrome c from mitochondria, in Dopaminergic Neurons, Cell Line, Tumor (PMID 16860906)
- ATRN protein inhibits the reaction [the compound results in increased release of cytochrome c from mitochondria], in Dopaminergic Neurons, Cell Line, Tumor (PMID 16860906)
- [Phloretin results in decreased response to toxic substance] which results in decreased susceptibility to the compound, in Substantia Nigra (PMID 29566083)
- the compound affects response to unfolded protein, in Mesencephalon, Cells, Cultured (PMID 23500530)
- [the compound co-treated with SNCA protein] results in decreased superoxide dismutase activity, in Microglia, Cell Line, Transformed (PMID 38016618)
- baicalin inhibits the reaction [[the compound co-treated with SNCA protein] results in decreased superoxide dismutase activity], in Microglia, Cell Line, Transformed (PMID 38016618)
- NFE2L2 protein affects the reaction [baicalin inhibits the reaction [[the compound co-treated with SNCA protein] results in decreased superoxide dismutase activity]], in Microglia, Cell Line, Transformed (PMID 38016618)
- the compound results in decreased walking behavior (PMID 27026709)
- [1-Methyl-4-phenyl-1,2,3,6-tetrahydropyridine results in increased xenobiotic metabolic process] which results in increased abundance of the compound, in Corpus Striatum (PMID 19594327)
- Nicotine inhibits the reaction [[1-Methyl-4-phenyl-1,2,3,6-tetrahydropyridine results in increased xenobiotic metabolic process] which results in increased abundance of the compound], in Corpus Striatum (PMID 19594327)

Compound: 1-Methyl-4-phenylpyridinium (MeSH D015655)
